Basic leucine zipper transcriptional factor ATF-like (gene BATF, UniProt Q16520, HMDBP08117, locus 14q24.3); also called B-ATF, B-cell-activating transcription factor, SF-HT-activated gene 2 protein, SFA-2

Organism: Homo sapiens
Location: Nucleus
General function: Involved in sequence-specific DNA binding transcription factor activity
Specific function: Functions as a negative regulator of AP-1 mediated transcription by binding to Jun proteins. Jun/B-ATF heterodimers bind DNA preferentially at the 12-O-tetradecanoylphorbol-13- acetate response element (TRE) (consensus:5'-TGA[CG]TCA-3') and weaker at the cAMP-responsive region (CRE) (consensus:5'- GTGACGT[AC][AG]-3'), but are transcriptionally inert
Domains: bZIP_1 (PF00170)

Associated metabolites
Cyclic AMP

Gene Ontology
Component: intracellular membrane-bounded organelle; membrane-bounded organelle; organelle; nucleus
Function: sequence-specific dna binding transcription factor activity; sequence-specific dna binding; protein dimerization activity; dna binding; nucleic acid binding; binding; protein binding
Process: biological regulation; regulation of transcription, dna-dependent; regulation of biological process; regulation of metabolic process; regulation of macromolecule metabolic process; regulation of gene expression; regulation of transcription

References
PMID 15489334, PMID 12508121, PMID 8570175, PMID 8630063, PMID 9745044, PMID 10777209, PMID 8954125